Tnfaip3: innate immunity interactions
Curated in InnateDB. Organism: Mus musculus.

Deubiquitination reaction involving Ripk2 and Tnfaip3 (deubiquitination; Tnfaip3 as enzyme, Ripk2 as enzyme target). deubiquitination reaction, PMID 18342009
Deubiquitination reaction involving Tnfaip3 and Traf6 (deubiquitination; Tnfaip3 as enzyme, Traf6 as enzyme target). deubiquitination reaction, kidney cell line, PMID 15334086
IKBKG physically interacts with Tnfaip3 (physical interaction). anti tag coimmunoprecipitation, embryonic kidney cell line, PMID 11389905
Rela interacts with Tnfaip3 (physical association; Tnfaip3 dna). chromatin immunoprecipitation assay, monocyte, bone marrow, PMID 21343618; chromatin immunoprecipitation assay, macrophage, ascites, PMID 24023826
Rela physically interacts with Tnfaip3 (physical interaction). chromatin immunoprecipitation assays, fibroblast, fibroblast cell line, PMID 16931600
Sqstm1 interacts with Tnfaip3 (physical association). anti bait coimmunoprecipitation, macrophage, peritoneum, PMID 25609235
Ssbp2 interacts with Tnfaip3 (physical association). pull down, PMID 20211142
TAX1BP1 physically interacts with Tnfaip3 (physical interaction). anti tag coimmunoprecipitation, embryonic kidney cell line, PMID 11389905
TNFAIP3 physically associates with TNFAIP3 (physical association). two hybrid, PMID 8797804
TNFAIP3 physically interacts with TNFAIP3 (physical interaction). anti tag coimmunoprecipitation, embryonic kidney cell line, PMID 11389905
TNIP3 physically interacts with Tnfaip3 (physical interaction). anti tag coimmunoprecipitation, kidney, PMID 17088249
Tax1bp1 interacts with Tnfaip3 (physical association). anti tag coimmunoprecipitation, fibroblast, embryonic fibroblast cell line, PMID 20185725; affinity chromatography technology, PMID 20185725; anti bait coimmunoprecipitation, Embryonic fibroblast, PMID 21765415; affinity chromatography technology, PMID 21765415
Tnfaip3 interacts with Cebpb (physical association; Tnfaip3 dna). chromatin immunoprecipitation assay, macrophage, ascites, PMID 24023826
Tnfaip3 interacts with Cebpb (transcriptional regulation; Tnfaip3 dna). chromatin immunoprecipitation assay, macrophage, ascites, PMID 24023826
Tnfaip3 interacts with Rela (transcriptional regulation; Tnfaip3 dna). chromatin immunoprecipitation assay, macrophage, ascites, PMID 24023826
Tnfaip3 interacts with Ripk1 (physical association). coimmunoprecipitation, embryonic fibroblast cell line, PMID 18246070; anti bait coimmunoprecipitation, Embryonic fibroblast, PMID 21765415; affinity chromatography technology, PMID 23602765; affinity chromatography technology, PMID 18239685; affinity chromatography technology, PMID 21765415; affinity chromatography technology, PMID 18246070
Tnfaip3 interacts with Tnip1 (physical association). anti tag coimmunoprecipitation, embryonic kidney cell line, PMID 10385526; anti tag coimmunoprecipitation, kidney cell line, PMID 12586352; two hybrid, PMID 10385526; anti tag coimmunoprecipitation, PMID 19060883
Tnfaip3 interacts with Tnip2 (physical association). anti tag coimmunoprecipitation, embryonic kidney cell line, PMID 11389905; unspecified method, PMID 11390377
Tnfaip3 interacts with Traf2 (physical association). two hybrid, PMID 15102471; coimmunoprecipitation, fibroblast, embryonic fibroblast cell line, PMID 20185725; affinity chromatography technology, PMID 20185725; affinity chromatography technology, PMID 21765415
Tnfaip3 interacts with Ube2d3 (physical association). anti tag coimmunoprecipitation, fibroblast, embryonic fibroblast cell line, PMID 20185725; affinity chromatography technology, PMID 20185725
Tnfaip3 interacts with Ube2n (physical association). anti tag coimmunoprecipitation, fibroblast, embryonic fibroblast cell line, PMID 20185725; affinity chromatography technology, PMID 20185725
Tnfaip3 physically interacts with Nfkbia (physical interaction). chromatin immunoprecipitation assays, fibroblast, fibroblast cell line, PMID 16931600
Tnfaip3 physically interacts with Tnip1 (physical interaction). anti tag coimmunoprecipitation, embryonic kidney cell line, PMID 11389905
Tnfaip3 physically interacts with Ywhab (physical interaction). chromatin immunoprecipitation assays, fibroblast, fibroblast cell line, PMID 16931600
Tnfaip3 physically interacts with Ywhag (physical interaction). chromatin immunoprecipitation assays, fibroblast, fibroblast cell line, PMID 16931600
Traf6 interacts with Tnfaip3 (physical association). coimmunoprecipitation, fibroblast, embryonic fibroblast cell line, PMID 20185725; affinity chromatography technology, PMID 17703191; affinity chromatography technology, PMID 20185725; affinity chromatography technology, PMID 21765415